MNXR117683: neopentalenolactone E dioxygenase

Reaction: neopentalenolactone E (MNXM12450) + 2-oxoglutarate (MNXM1368744) + O2 (MNXM735438) = neopentalenolactone F (MNXM12451) + CO2 (MNXM13) + succinate (MNXM25)
Mass and charge balanced.
Compounds:
- neopentalenolactone E (MNXM12450; metacycM:CPD-13638), C15H17O4, charge -1, SMILES C=C1OC(=O)C[C@H]2C(C(=O)[O-])=CC3CC(C)(C)C[C@@]132
- 2-oxoglutarate (MNXM1368744; chebi:16810), C5H4O5, charge -2, SMILES O=C([O-])CCC(=O)C(=O)[O-]
- O2 (MNXM735438; chebi:15379), O2, charge 0, SMILES O=O
- neopentalenolactone F (MNXM12451; metacycM:CPD-13624), C15H17O5, charge -1, SMILES CC1(C)CC2C=C(C(=O)[O-])[C@@H]3CC(=O)O[C@]4(CO4)[C@]23C1
- CO2 (MNXM13; chebi:16526), CO2, charge 0, SMILES O=C=O
- succinate (MNXM25; chebi:30031), C4H4O4, charge -2, SMILES O=C([O-])CCC(=O)[O-]
EC numbers: 1.14.11; 1.14.11.-

The same reaction in each source database:
- MetaCyc RXN-12663: neopentalenolactone E + dioxygen + 2-oxoglutarate => neopentalenolactone F + succinate + CO2
- ModelSEED rxn23091 (neopentalenolactone E dioxygenase; RXN-12663.c): O2 + 2-Oxoglutarate + neopentalenolactone E = CO2 + Succinate + neopentalenolactone F
